MNXR197402: R09326

Reaction: 7,9,12-Decaketide intermediate 6 = 12-Deoxyaklanonic acid
Not balanced or not checked.

The same reaction in each source database:
- ModelSEED rxn16167 (R09326): 7,9,12-Decaketide intermediate 6 = 12-Deoxyaklanonic acid
